Curated model of A. baumannii ATCC 19606 (BioModels MODEL2406250008): Purine metabolism; rn00250 Alanine, aspartate and glutamate metabolism; rn01100 Metabolic pathways
Organism: Acinetobacter baumannii ATCC 19606 = CIP 70.34 = JCM 6841
2 reactions and 2 genes.

- IMP + GTP + L-Aspartate => N6-(1,2-Dicarboxyethyl)-AMP + GDP + Orthophosphate in the cytoplasm. IMP:L-aspartate ligase (GDP-forming) (EC 6.3.4.4), encoded by PROKKA_03431.
- N6-(1,2-Dicarboxyethyl)-AMP => Fumarate + AMP in the cytoplasm. N6-(1,2-dicarboxyethyl)AMP AMP-lyase (fumarate-forming) (EC 4.3.2.2), encoded by PROKKA_02130.

Genes: PROKKA_02130, PROKKA_03431